Enzyme: BRSK1
Organism: Homo sapiens
Modification: phosphorylation
Protein name: Serine/threonine-protein kinase BRSK1

Substrates and sites (the sources may list a subunit or partner of the modifying enzyme):
- BRSK1: Thr189 [PhosphoSite, phosphoELM]; Ser193 [PhosphoSite]; Thr205 [PhosphoSite]; Ser209 [PhosphoSite]
- CAST: Ser45 [SIGNOR; PMID 27626661]
- CDC25B: Ser334 [KEA; PMID 15150265]; Ser361 [KEA; PMID 15150265]; Ser375 [HPRD, KEA, PhosphoSite, SIGNOR, phosphoELM; PMID 15150265]
- CDC25C: Ser216 [HPRD, KEA, PhosphoSite, SIGNOR, phosphoELM; PMID 10557092, 11333986, 11551930, 20068231, 9278512, 9543386, 10681541, 10744722, 12941695, 15150265, 15629715, 15791647, 9278511, 9836640]
- PRKAA1: Thr183 [PhosphoSite]; Thr198 [HPRD, PhosphoSite, phosphoELM]
- TUBG1: Ser131 [PhosphoSite, SIGNOR; PMID 19648910]; Ser385 [PhosphoSite]
- WEE1: Ser642 [HPRD, KEA, PhosphoSite, SIGNOR, phosphoELM; PMID 15150265, 15964826]